Synaptic–glial interactions promote NPP development
Nociplastic pain: the prominent role of non-neuronal cells in central and peripheral sensitization. Weidong Lai, et al. Front Immunol. 2026 Jan 27;17(NA). PMC12886048, F3

Synaptic–glial interactions promote NPP development. Activated central glial cells, including A1-polarized astrocytes and M1-polarized microglia, can release glutamine (Gln) or modulate the Gln/Glu/VGLUT signaling pathway of presynaptic neurons to promote glutamate (Glu) exocytosis in a voltage-gated Ca2+ channel–dependent manner. In the synaptic cleft, accumulated Glu activates AMPARs and NMDARs on postsynaptic neurons to induce long-term potentiation (LTP) or nitric oxide (NO) release NO, respectively. NO acts as a retrograde messenger to further enhance presynaptic neuronal activation
